# elovl1a, ELOVL fatty acid elongase 1a (Danio rerio)

Lipid-related gene in the LIPID MAPS Proteome Database (LMP011876). Gene ID 449816. UniProt Q5XJ87.

Synonyms: zgc:103538
Catalytic Activity: A very-long-chain acyl-CoA + malonyl-CoA = CoA + a very-long-chain 3-oxoacyl-CoA + CO(2).
Similarity: Belongs to the ELO family.
GO function: transferase activity (IEA)
GO process: fatty acid biosynthetic process (IEA)
GO component: integral component of membrane (IEA)
Domains: ELO family